MNXR173345: R06152

Reaction: raffinose (MNXM1108339) + beta-D-galactose (MNXM112) = stachyose (MNXM729340) + H2O (WATER)
Mass and charge balanced.
Compounds:
- raffinose (MNXM1108339; chebi:16634), C18H32O16, charge 0, SMILES OC[C@H]1O[C@H](OC[C@H]2O[C@H](O[C@]3(CO)O[C@H](CO)[C@@H](O)[C@@H]3O)[C@H](O)[C@@H](O)[C@@H]2O)[C@H](O)[C@@H](O)[C@H]1O
- beta-D-galactose (MNXM112; chebi:27667), C6H12O6, charge 0, SMILES OC[C@H]1O[C@@H](O)[C@H](O)[C@@H](O)[C@H]1O
- stachyose (MNXM729340; chebi:17164), C24H42O21, charge 0, SMILES OC[C@H]1O[C@H](OC[C@H]2O[C@H](OC[C@H]3O[C@H](O[C@]4(CO)O[C@H](CO)[C@@H](O)[C@@H]4O)[C@H](O)[C@@H](O)[C@@H]3O)[C@H](O)[C@@H](O)[C@H]2O)[C@H](O)[C@@H](O)[C@H]1O
- H2O (WATER; mnx:WATER), H2O, charge 0, SMILES [H]O[H]
EC numbers: 3.2.1.22 (alpha-galactosidase)

The same reaction in each source database:
- ModelSEED rxn15417 (R06152): H2O + Stachyose = Melitose + beta D-Galactose
- ModelSEED rxn33302 (rxn766_v): H2O + Stachyose = Melitose + beta D-Galactose
